Curated chemical-gene interactions, Comparative Toxicogenomics Database
Organism: Cavia porcellus

Interactions in context:
- the compound inhibits the reaction [ginsenoside Re results in increased phosphorylation of AKT1 protein] (PMID 16985185)

Effects on cell and tissue processes:
- the compound inhibits the reaction [ginsenoside Re results in increased positive regulation of delayed rectifier potassium channel activity], in Heart Ventricles, Myocytes, Cardiac (PMID 16985185)

Compound: AG 1879 (MeSH C412373)
